MNXR114831: 4-hydroxyphenylalkanoate adenylyltransferase FadD29

Reaction: diphosphate (MNXM11) + 19-(4-hydroxyphenyl)nonadecanoyl-5'-AMP (MNXM162735) = 19-(4-hydroxyphenyl)nonadecanoate (MNXM162734) + H(+) (MNXM1) + ATP (MNXM3)
Mass and charge balanced.
Compounds:
- diphosphate (MNXM11; chebi:33019), HO7P2, charge -3, SMILES [H]OP(=O)([O-])OP(=O)([O-])[O-]
- 19-(4-hydroxyphenyl)nonadecanoyl-5'-AMP (MNXM162735; chebi:91235), C35H53N5O9P, charge -1, SMILES NC1=NC=NC2=C1N=CN2[C@@H]1O[C@H](COP(=O)([O-])OC(=O)CCCCCCCCCCCCCCCCCCC2=CC=C(O)C=C2)[C@@H](O)[C@H]1O
- 19-(4-hydroxyphenyl)nonadecanoate (MNXM162734; chebi:91236), C25H41O3, charge -1, SMILES O=C([O-])CCCCCCCCCCCCCCCCCCC1=CC=C(O)C=C1
- H(+) (MNXM1; mnx:PROTON), H, charge 1, SMILES [H+]
- ATP (MNXM3; chebi:30616), C10H12N5O13P3, charge -4, SMILES NC1=NC=NC2=C1N=CN2[C@@H]1O[C@H](COP(=O)([O-])OP(=O)([O-])OP(=O)([O-])[O-])[C@@H](O)[C@H]1O
EC numbers: 6.2.1.51 (4-hydroxyphenylalkanoate adenylyltransferase FadD29)

The same reaction in each source database:
- KEGG R11538: ATP + 19-(4-Hydroxyphenyl)nonadecanoate <=> Diphosphate + 19-(4-Hydroxyphenyl)nonadecanoyl adenylate
- MetaCyc RXN-17238: ATP + 19-(4-hydroxyphenyl)nonadecanoate + H+ => diphosphate + 19-(4-hydroxyphenyl)nonadecanoyl adenylate
- Rhea 49368: 19-(4-hydroxyphenyl)nonadecanoate + ATP + H(+) = 19-(4-hydroxyphenyl)nonadecanoyl-5'-AMP + diphosphate
- ModelSEED rxn42738: ATP + 19-(4-hydroxyphenyl)nonadecanoate = PPi + 19-(4-hydroxyphenyl)nonadecanoyl adenylate
